EC 6.3.2.29: cyanophycin synthase (L-aspartate-adding) (BRENDA) (part 1 of 2)
Synonyms: CGP synthetase, CphA, CphA1, CphA2, CphA49, CphANE1, cyanophycin synthetase, More, Tlr2170 protein
MetaCyc pathways: cyanophycin metabolism

Protein in Thermosynechococcus vestitus: gene cphA [Arai 2008]; studied in [Huehns 2008, Huehns 2009, Nausch 2016]
Natural substrates and products in Thermosynechococcus vestitus: ATP + [L-Asp(4-L-Arg)]n + L-Asp -> ADP + phosphate + [L-Asp(4-L-Arg)]n-L-Asp [Arai 2008]; CphA requires L-Asp, L-Arg, ATP, Mg2+, and low-molecular mass cyanophycin as a primer for cyanophycin synthesis and catalyzes the elongation of a low-molecular mass cyanophycin, overview [Arai 2008]
Substrates and products in Thermosynechococcus vestitus: ATP + [L-Asp(4-L-Arg)]n + L-Asp -> ADP + phosphate + [L-Asp(4-L-Arg)]n-L-Asp (primer and product analysis using recombinantly expressed Tlr2170 protein, overview) [Arai 2008]; the enzyme catalyzes the two-step reaction performing reactions of EC 6.3.2.30 and EC 6.3.2.29. Recombinant Tlr2170 protein catalyzes in vitro cyanophycin synthesis in the absence of a primer. The Tlr2170 protein shows strict substrate specificity toward L-Asp and L-Arg [Arai 2008]
Cofactors in Thermosynechococcus vestitus: ATP [Arai 2008]
Metals and ions in Thermosynechococcus vestitus: KCl (activates) [Arai 2008]; Mg2+ (Mg2+ or Mn2+ are required) [Arai 2008]; Mn2+ (Mg2+ or Mn2+ are required) [Arai 2008]
Activators (+) in Thermosynechococcus vestitus: no activation by DTT [Arai 2008]
Function in Thermosynechococcus vestitus: physiological function expression in commercial Nicotiana tabacum cultivars Badischer Geudertheimer (BG) and Virginia Golta (VG). Both in F1 hybrids (max. 9.4% CP/DW) and T0 transformants (max. 8.8% CP/DW), a substantial increase in cyanophycin content is achieved in leaf tissue. In BG, cyanophycin yields are homogenous and there is no substantial difference in the variation of the cyanophycin content between primary transformants (T0), clones of T0 individuals, T1 siblings and F1 siblings of hybrids [Nausch 2016]
Subunits in Thermosynechococcus vestitus: tetramer (4 * 100000, SDS-PAGE) [Arai 2008]
Molecular weight in Thermosynechococcus vestitus: 100000 Da (4 * 100000, SDS-PAGE) [Arai 2008]; 400000 Da (the molecular mass of cyanophycin increases with increasing reaction temperature) [Arai 2008]
pH optimum in Thermosynechococcus vestitus: 9 [Arai 2008]
Temperature optimum in Thermosynechococcus vestitus: 30 °C (assay at) [Arai 2008]
Temperature range in Thermosynechococcus vestitus: 30-70 °C [Arai 2008]
Thermal stability in Thermosynechococcus vestitus: 50 °C (purified recombinant Tlr2170 protein retains 80% activity after a 60 min incubation at 50°C) [Arai 2008]; 70 °C (purified recombinant Tlr2170, inactivation) [Arai 2008]
Cloning in Thermosynechococcus vestitus: gene cphA, DNA and amino acid sequence determination and analysis, phylogenetic analysis, functional overexpression of His-tagged Tlr2170 in Escherichia coli BL21(DE3) [Arai 2008]; functional expression in Nicotiana tabacum var. Petit Havana SRI targeted to the chloroplasts using the CaMV 35S promoter and a translocation pathway signal sequence, the phenotypic abnormalities are reduced by this way, cyanophycin accumulation in chloroplasts, overview [Huehns 2008]
Purification in Thermosynechococcus vestitus: recombinant His-tagged enzyme by nickel affinity chromatography and gel filtration [Arai 2008]
Application in Thermosynechococcus vestitus: synthesis (restriction of cyanophycin accumulation to the potato tubers by using the cyanophycin synthetase gene from Thermosynechococcus elongatus BP-1, under the control of the tuber-specific class 1 promoter. Tuber-specific cytosolic expression by pB33-cphATe as well as tuber-specific plastidic expression by pB33-PsbYcphATe results in significant polymer accumulation solely in the tubers. In plants transformed with pB33-cphATe, both cyanophycin synthetase and cyanophycin are detected in the cytoplasm leading to an increase up to 2.3% cyanophycin of dry weight and resulting in small and deformed tubers. In B33-PsbY-cphATe tubers, cyanophycin synthetase and cyanophycin are exclusively found in amyloplasts leading to a cyanophycin accumulation up to 7.5% of dry weight. These tubers are normal in size, some clones show reduced tuber yield and sometimes exhibit brown sunken staining starting at tubers navel. During a storage period over of 32 weeks of one selected clone, the cyanophycin content was stable in B33-PsbYcphATe tubers but the stress symptoms increased. Nitrogen fertilization in the greenhouse does not lead not to an increased cyanophycin yield, slightly reduced protein content, decreased starch content, and changes in the amounts of bound and free arginine and aspartate) [Huehns 2009]
Names used in Thermosynechococcus vestitus: CphA [Arai 2008, Nausch 2016]; cyanophycin synthetase [Arai 2008, Huehns 2008]; cf. EC 6.3.2.30 [Arai 2008]; Tlr2170 protein [Arai 2008]

Protein in uncultured bacterium: M9UYB0 (gene cphA49 from deep-sea sediment metagenomic library) [Du 2013]
Natural substrates and products in uncultured bacterium: ATP + [L-Asp(4-L-Arg)]n + L-Asp -> ADP + phosphate + [L-Asp(4-L-Arg)]n-L-Asp [Du 2013]; cyanophycin synthetase catalyzes the synthesis of cyanophycin by ATP-dependent polymerization of L-Asp and L-Arg. In vitro, the activity of CphA generally depends on the presence of L-Asp, L-Arg, ATP, Mg2+, K+, sulfhydryl compound, and cyanophycin as primers [Du 2013]
Substrates and products in uncultured bacterium: the recombinant CphA49 exhibits strict primer dependency and broad substrate specificities. L-Lys and L-Glu can substitute for L-Asp, but with very low catalytic activity. No activity with L-Arg and L-citrulline, L-Arg and L-ornithine, L-Asp and L-citrulline, and L-Asp and L-ornithine [Du 2013]
Cofactors in uncultured bacterium: ATP [Du 2013]
Metals and ions in uncultured bacterium: K+ (required) [Du 2013]; Mg2+ (required) [Du 2013]
Activators (+) in uncultured bacterium: the enzyme requires a sulfhydryl component [Du 2013]
Function in uncultured bacterium: evolution (cyanophycin synthetase CphA49 belongs to NOR5 clade of Gammaproteobacteria enzymes) [Du 2013]
Localisation in uncultured bacterium: cytoplasm (cyanophycin is deposited in the cytoplasm asmembraneless granules) [Du 2013]
Subunits in uncultured bacterium: x * 98000, about, sequence calculation, x * 100000, recombinant His-tagged enzyme, SDS-PAGE [Du 2013]
Molecular weight in uncultured bacterium: 98000 Da (x * 98000, about, sequence calculation, x * 100000, recombinant His-tagged enzyme, SDS-PAGE) [Du 2013]; 100000 Da (x * 98000, about, sequence calculation, x * 100000, recombinant His-tagged enzyme, SDS-PAGE) [Du 2013]
pH optimum in uncultured bacterium: 9 (recombinant enzyme) [Du 2013]
pH range in uncultured bacterium: 7-11 (activity range, high activity at a pH range of pH 8.0 to pH 10.5, recombinant enzyme, profile overview) [Du 2013]
Temperature optimum in uncultured bacterium: 40 °C (recombinant enzyme) [Du 2013]
Temperature range in uncultured bacterium: 10-70 °C (activity range, profile overview) [Du 2013]
Thermal stability in uncultured bacterium: 40 °C (purified recombinant enzyme, stable up to) [Du 2013]; 50 °C (purified recombinant enzyme, 60 min, over 8% activity remaining) [Du 2013]; 70 °C (purified recombinant enzyme, 15 min, inactivation) [Du 2013]
Cloning in uncultured bacterium: gene cphA49 cloned from deep-sea sediment metagenomic library with degenerated primers, amplified from the fss49 fosmid by PCR, DNA and amino acid sequence determination and analysis, phylogenetic tree, functional expression of His-tagged cphA49 in Escherichia coli strain BL21(DE3), subcloning in Escherichia coli strain DH5alpha [Du 2013]
Purification in uncultured bacterium: recombinant His-tagged CphA49 from Escherichia coli strain BL21(DE3) by nickel affinity chromatography, dialysis, and ultrafiltration [Du 2013]
Names used in uncultured bacterium: CphA [Du 2013]; CphA49 [Du 2013]; cyanophycin synthetase [Du 2013]

Protein in Nostoc ellipsosporum: cphA (Q0H8A5) (transposon-induced argL mutant NE1) [Hai 2006]; studied in [Hai 2008]
Natural substrates and products in Nostoc ellipsosporum: ATP + [L-Asp(4-L-Arg)]n + L-Asp -> ADP + phosphate + [L-Asp(4-L-Arg)]n-L-Asp [Hai 2008]
Substrates and products in Nostoc ellipsosporum: ATP + [L-Asp(4-L-Arg)]n + L-Asp -> [L-Asp(4-L-Arg)]n-L-Asp + ADP + phosphate [Hai 2006]; ATP + [L-Asp(4-L-Arg)]n + L-Asp -> ADP + phosphate + [L-Asp(4-L-Arg)]n-L-Asp (role of the C-terminal region of CphANE1, Glu856 is critical for CphANE1 catalytic activity, overview) [Hai 2008]; the enzyme catalyzes the two-step reaction performing reactions of EC 6.3.2.30 and EC 6.3.2.29 [Hai 2008]
Cofactors in Nostoc ellipsosporum: ATP [Hai 2008]
Metals and ions in Nostoc ellipsosporum: Mg2+ [Hai 2008]
Variants in Nostoc ellipsosporum: two truncated CphAs, lacking 31 (CphANE1del96) or 59 (CphANE1del180) amino acids of the C-terminal region, are derived from cphANE1 by deleting 96 or 180 bp from its 3' region through the introduction of stop codons. In comparison to the wild-type gene, cphANE1del96 conferrs about 2.1-2.2fold higher enzyme activity on Escherichia coli. These cells accumulate about twofold more cyanophycin than cells expressing the wild-type gene [Hai 2006]; E856A (site-directed mutagenesis, inactive mutant) [Hai 2008]; E856V (site-directed mutagenesis, inactive mutant) [Hai 2008]; construction of truncation mutant CphANE1?C45, which lacks up to 45 amino acids at its C-terminus, the mutant retains full enzymatic activity and produced polymers, however, the removal of one additional amino acid, Glu856, results in complete inactivation of CphANE1?C46, phenotype, overview. Removal of the sequence Leu867-Leu870 results in dramatically decreased thermostability [Hai 2008]
Subunits in Nostoc ellipsosporum: dimer (wild-type and truncation mutant CphANE1?C45) [Hai 2008]
Molecular weight in Nostoc ellipsosporum: 210000 Da (gel filtration, recombinant wild-type enzyme) [Hai 2008]
Thermal stability in Nostoc ellipsosporum: the predicted alpha-helical region that ranges from Val858 to Leu870 is important for the thermostability of the enzyme [Hai 2008]
Cloning in Nostoc ellipsosporum: engineered cyanophycin synthetase (CphA) from Nostoc ellipsosporum confers enhanced CphA activity and cyanophycin accumulation to Escherichia coli [Hai 2006]; gene cphA, subcloning and expression of His-tagged wild-type and mutant enzymes in Escherichia coli strains DH5alpha and BL21(DE3) [Hai 2008]
Purification in Nostoc ellipsosporum: recombinant His-tagged wild-type and mutant enzymes from Escherichia coli strain BL21(DE3) by nickel affinity chromatography and gel filtration [Hai 2008]
Names used in Nostoc ellipsosporum: CphANE1 [Hai 2006]; CphA [Hai 2008]; cyanophycin synthetase [Hai 2008]; cf. EC 6.3.2.30 [Hai 2008]

Protein in Anabaena sp.: PCC 7120 [Picossi 2004]; studied in [Diniz 2006, Abd-El-Karem 2011]; cphA (P58572) (gene cphA7120) [Meussen 2012]; cphA (P58572) (gene cphA1) [Burnat 2014]
Natural substrates and products in Anabaena sp.: ATP + [L-Asp(4-L-Arg)]n + L-Asp -> ADP + phosphate + [L-Asp(4-L-Arg)]n-L-Asp (study of expression profiles of the genes cphA1 and cphA2 and their dependence on the type of nitrogen supply in the medium) [Picossi 2004]; ATP + [L-Asp(4-L-Arg)]n + L-Asp -> ADP + phosphate + [L-Asp(4-L-Arg)]n-L-Asp [Meussen 2012, Burnat 2014]
Cofactors in Anabaena sp.: ATP [Meussen 2012, Burnat 2014]
Metals and ions in Anabaena sp.: Mg2+ [Burnat 2014]
Function in Anabaena sp.: malfunction (heterocysts isolated from a mutant of gene cphA1, which encodes the main cyanophycin synthetase in Anabaena, produces the dipeptide only at low rates) [Burnat 2014]; metabolism (the deletion mutant of gene all3922, encoding isoaspartyl dipeptidase, in the model heterocyst-formingcyanobacterium Anabaena sp. strain PCC 7120 leads to accumulation of cyanophycin and beta-aspartyl-arginine, and is impaired specifically in diazotrophic growth) [Burnat 2014]; physiological function (heterocysts conspicuously accumulate polar granules made of cyanophycin, which is synthesized by cyanophycin synthetase. Heterocysts provide the vegetative cells with fixed nitrogen. The nitrogen-rich molecule beta-aspartyl-arginine is a nitrogen vehicle in the unique multicellular system represented by the heterocyst-forming cyanobacteria. Production of the dipeptide by isolated heterocysts is essentially dependent on cyanophycin) [Burnat 2014]
Source tissue in Anabaena sp.: heterocyst (high level) [Burnat 2014]
pH optimum in Anabaena sp.: 7.5 (assay at) [Meussen 2012]
Cloning in Anabaena sp.: expression in the wild-type Sinorhizobium meliloti 1021 and in a phbC-negative mutant [Abd-El-Karem 2011]; gene cphA7120, enzyme expression in auxotrophic mutant Rhizopus oryzae strain M16 under control of the pyruvate decarboxylase promoter and terminator elements of Rhizopus oryzae by biolistic transformation method [Meussen 2012]
Application in Anabaena sp.: synthesis expression of cyanophycin synthase in wild-type Sinorhizobium meliloti 1021 and in a phbC-negative mutant. Yeast mannitol broth yields the highest cyanophycin contents in both Sinorhizobium meliloti 1021 strains. Supplying the medium with isopropyl-beta-D-thiogalactopyranoside, aspartic acid, and arginine enhances cyanophycin contents about 2.5- and 2.8fold. Varying the nitrogen-to-carbon ratio in the medium enhanced the cyanophycin content further to 43.8% w/w of cell dry weight. Cyanophycin from the Sinorhizobium meliloti strains consists of equimolar amounts of aspartic acid and arginine and contains no other amino acids even if the medium is supplemented with glutamic acid, citrulline, ornithine, or lysine. Cyanophycin isolated from Sinorhizobium meliloti exhibits average molecular weights between 20 and 25 kDa. Cyanophycin isolated after expression in Escherichia coli S17-1 exhibits average molecular weight between 22 and 30 kDa. Co-expression of cyanophycinase from Anabaena sp. PCC7120 encoded by cphB17120 in cphA17120-positive Escherichia coli S17-1, Sinorhizobium meliloti 1021, and its phbC-negative mutant gives cyanophycinase activities in crude extracts, and no CGP granules occur Anabaena sp. [Abd-El-Karem 2011]
Names used in Anabaena sp.: CphA1 [Picossi 2004]; CphA2 [Picossi 2004]; cyanophycin synthetase [Picossi 2004, Meussen 2012, Burnat 2014]; CGP synthetase [Diniz 2006]

Protein in Synechocystis sp.: studied in [Aboulmagd 2000, Diniz 2006, Kolodny 2006]; strain PCC 6308, gene cphA6308 [Steinle 2008]; cphA (P56947) (cf. EC 6.3.2.30) [Kroll 2011, Wiefel 2011]; cphA (P73833) [Meussen 2012]
Natural substrates and products in Synechocystis sp.: ATP + [L-Asp(4-L-Arg)]n + L-Asp -> ADP + phosphate + [L-Asp(4-L-Arg)]n-L-Asp [Steinle 2008, Meussen 2012]
Cofactors in Synechocystis sp.: ATP [Steinle 2008, Meussen 2012]
Metals and ions in Synechocystis sp.: Mg2+ [Steinle 2008]
Variants in Synechocystis sp.: C595S (enhanced catalytic activity) [Kroll 2011]
pH optimum in Synechocystis sp.: 7.5 (assay at) [Meussen 2012]
Cloning in Synechocystis sp.: gene cphA6308, functional expression in Saccharomyces cerevisiae strains G175 and BY4741, which is much more efficient with the copper ion-inducible CUP1 promoter instead of the GAL1 promoter, the yeast strains produce water-soluble and water-insoluble cyanophycin polymer. Growth of transgenic yeasts in the presence of 15 mM lysine results in an incorporation of up to 10 mol% of lysine into cyanophycin, overview. Subcloning in Escherichia coli strain XL1-Blue [Steinle 2008]; expression in Pseudomonas putida ATCC 4359 [Wiefel 2011]; gene cphA6803, enzyme expression in auxotrophic mutant Rhizopus oryzae strain M16 under control of the pyruvate decarboxylase promoter and terminator elements of Rhizopus oryzae by biolistic transformation method [Meussen 2012]
Application in Synechocystis sp.: synthesis (synthesis of cyanophycin using an anabolism-based media-dependent plasmid addiction system to enhance plasmid stability, and a process based on a modified mineral salts medium yielding a cyanophycin content of 42% w/w at the maximum without the addition of amino acids to the medium. This plasmid addiction system is based on different lysine biosynthesis pathways and consists of a knockout of the chromosomal dapE that disrupts the native succinylase pathway in Escherichia coli and the complementation by the plasmid-encoded artificial aminotransferase pathway mediated by the dapL gene from Synechocystis sp. PCC 6308, which allows the synthesis of the essential lysine precursor L,L-2,6-diaminopimelate. This plasmid also harbors an engineered cyanophycin synthetase gene responsible for cyanophycin production. Cultivation experiments reveal an at least 4.5fold enhanced production of cyanophycin in comparison to control cultivations) [Kroll 2011]; synthesis expression of the cyanophycin synthetase of Synechocystis sp. PCC 6308 in Pseudomonas putida ATCC 4359 using an optimised medium for cultivation, results in synthesis of insoluble cyanophycin up to 14.7 w/w and soluble cyanophycin amounting up to 28.7 w/w of the cell dry matter. The soluble CGP is composed of 50.4 mol% aspartic acid, 32.7 mol% arginine, 8.7 mol% citrulline and 8.3 mol% lysine. The insoluble cyanophycin contains less than 1 mol% of citrulline. Using a mineral salt medium with 1.25 or 2% w/v sodium succinate, respectively, plus 23.7 mM L-arginine, the cells synthesise insoluble cyanophycin amounting up to 25% to 29% of the CDM with only a very low citrulline content Synechocystis sp. [Wiefel 2011]
Names used in Synechocystis sp.: CGP synthetase [Diniz 2006]; CphA [Steinle 2008]; cyanophycin synthetase [Steinle 2008, Meussen 2012]; cf. EC 6.3.2.30 [Steinle 2008]
Organism in Synechocystis sp.: strain PCC 6308 [Kolodny 2006]

Protein in Trichormus variabilis: cphA (O86109) [Ziegler 1998]
Reaction and mechanism in Trichormus variabilis: ATP + [L-Asp(4-L-Arg)]n + L-Asp = ADP + phosphate + [L-Asp(4-L-Arg)]n-L-Asp (i.e. the second reaction of cyanophycin synthesis catalysed by cyanophycin synthase, the first reaction is catalysed by the enzyme's other active centre) [Ziegler 1998]
Substrates and products in Trichormus variabilis: ATP + [L-Asp(4-L-Arg)]n + L-Asp -> ADP + phosphate + [L-Asp(4-L-Arg)]n-L-Asp ([L-Asp(4-L-Arg)]n-Asp is a cyanophycin molecule with a C-terminal L-Asp residue that is not linked to an L-Arg residue via its beta-carboxy group, this intermediate is produced in the first reaction catalysed by cyanophycin synthase; product: no formation of AMP) [Ziegler 1998]
Metals and ions in Trichormus variabilis: Mg2+ (as Mg-ATP) [Ziegler 1998]
Activators (+) in Trichormus variabilis: K+ [Ziegler 1998]; Mg2+ [Ziegler 1998]; sulfhydryl reagents [Ziegler 1998]
Specific activity in Trichormus variabilis: 0.00221 µmol/min/mg (at 28°C, pH 8.2) [Ziegler 1998]
Subunits in Trichormus variabilis: dimer (2 * 100000, SDS-PAGE) [Ziegler 1998]
Molecular weight in Trichormus variabilis: 100000 Da (2 * 100000, SDS-PAGE) [Ziegler 1998]; 230000 Da (gel filtration) [Ziegler 1998]
Stability in Trichormus variabilis: purified enzyme is unstable at both 0°C and -70°C [Ziegler 1998]
Cloning in Trichormus variabilis: expression in Escherichia coli DH5alpha [Ziegler 1998]
Purification in Trichormus variabilis: dye-ligand, gel filtration and ion-exchange chromatography, enriched about 4500fold [Ziegler 1998]
Names used in Trichormus variabilis: cyanophycin synthetase [Ziegler 1998]

Protein in Acinetobacter calcoaceticus: studied in [Krehenbrink 2004]
Reaction and mechanism in Acinetobacter calcoaceticus: ATP + [L-Asp(4-L-Arg)]n + L-Asp = ADP + phosphate + [L-Asp(4-L-Arg)]n-L-Asp (i.e. the second reaction of cyanophycin synthesis catalysed by cyanophycin synthase, the first reaction is catalysed by the enzyme's other active centre) [Krehenbrink 2004]
Natural substrates and products in Acinetobacter calcoaceticus: ATP + [L-Asp(4-L-Arg)]n + L-Asp -> ADP + phosphate + [L-Asp(4-L-Arg)]n-L-Asp [Krehenbrink 2004]; without L-arginine 1.1% activity compared to the reaction mixture containing both substrates, no activity using L-lysine instead of L-arginine, no activity without addition of small amounts of cyanophycin as a primer for synthesis [Krehenbrink 2004]
Substrates and products in Acinetobacter calcoaceticus: ATP + cyanophycin granule polypeptide-L-Asp + L-arginine -> ? [Krehenbrink 2004]
Metals and ions in Acinetobacter calcoaceticus: Mg2+ [Krehenbrink 2004]
KM in Acinetobacter calcoaceticus: 0.038 mM for ATP (30°C, pH 8.2, for the L-arginine-ATP binding site alone) [Krehenbrink 2004]; 0.047 mM for L-arginine (30°C, pH 8.2) [Krehenbrink 2004]; 0.278 mM for ATP (30°C, pH 8.2, for the complete reaction) [Krehenbrink 2004]
Specific activity in Acinetobacter calcoaceticus: 0.265 µmol/min/mg (30°C, pH 8.2) [Krehenbrink 2004]
pH optimum in Acinetobacter calcoaceticus: 8.5 (30°C) [Krehenbrink 2004]
Storage in Acinetobacter calcoaceticus: at 7°C the purified enzyme is stable for about one week, thereafter the activity decreases rapidly, storage at -20°C in the presence of 10% (w/v) DMSO or 50% (w/v) glycerol does not improve the stability significantly [Krehenbrink 2004]
Cloning in Acinetobacter calcoaceticus: expression in Escherichia coli DH1 cells [Krehenbrink 2004]
Purification in Acinetobacter calcoaceticus: anion-exchange chromatography, gel filtration, affinity precipitation with cyanophycin, 69fold purification [Krehenbrink 2004]
Names used in Acinetobacter calcoaceticus: cyanophycin synthetase [Krehenbrink 2004]

Protein in Synechococcus sp. MA19: cphA (Q8VTA5) [Hai 2002]
Reaction and mechanism in Synechococcus sp. MA19: ATP + [L-Asp(4-L-Arg)]n + L-Asp = ADP + phosphate + [L-Asp(4-L-Arg)]n-L-Asp (i.e. the second reaction of cyanophycin synthesis catalysed by cyanophycin synthase, the first reaction is catalysed by the enzyme's other active centre) [Hai 2002]
Substrates and products in Synechococcus sp. MA19: ATP + [L-Asp(4-L-Arg)]n + L-Asp -> ADP + phosphate + [L-Asp(4-L-Arg)]n-L-Asp [Hai 2002]; negligible activities when L-arginine is omitted, no activity when L-arginine is replaced by L-glutamic acid, citrulline, ornithine, arginine amide, agmatine, or norvaline [Hai 2002]
Specific activity in Synechococcus sp. MA19: 0.113 µmol/min/mg (30°C, pH 8.2, 123fold purification) [Hai 2002]
Molecular weight in Synechococcus sp. MA19: 100000 Da (monomer, SDS-PAGE) [Hai 2002]; 100600 Da (monomer, calculated from the amino acid sequence) [Hai 2002]
Temperature optimum in Synechococcus sp. MA19: 50 °C [Hai 2002]
Thermal stability in Synechococcus sp. MA19: 50-60 °C (preincubation for 30 min in this temperature range resulted in 84% to 72% activity compared to preincubation at 30°C) [Hai 2002]
Cloning in Synechococcus sp. MA19: expression in Escherichia coli TOP10 cells [Hai 2002]
Names used in Synechococcus sp. MA19: CphA [Hai 2002]; cyanophycin synthetase [Hai 2002]

Protein in Trichormus variabilis ATCC 29413: studied in [Berg 2000]
Reaction and mechanism in Trichormus variabilis ATCC 29413: ATP + [L-Asp(4-L-Arg)]n + L-Asp = ADP + phosphate + [L-Asp(4-L-Arg)]n-L-Asp (i.e. the second reaction of cyanophycin synthesis catalysed by cyanophycin synthase, the first reaction is catalysed by the enzyme's other active centre) [Berg 2000]
Natural substrates and products in Trichormus variabilis ATCC 29413: [L-Asp(4-L-Arg)]n + L-Asp + ATP -> [L-Asp(4-L-Arg)]n-Asp + ADP + phosphate (a small amount of cyanophycin is required as a primer; product: no formation of AMP, [L-Asp(4-L-Arg)]n-Asp is the substrate for the second reaction catalysed by cyanophycin synthase, EC 6.3.2.30) [Berg 2000]
Substrates and products in Trichormus variabilis ATCC 29413: ATP + [L-Asp(4-L-Arg)]3-L-Asp + L-Arg -> ADP + phosphate + [L-Asp(4-L-Arg)]4 + L-Asp [Berg 2000]; ATP + [L-Asp(4-L-Arg)]n + L-Asp -> ADP + phosphate + [L-Asp(4-L-Arg)]n-L-Asp ([L-Asp(4-L-Arg)]n-Asp is a cyanophycin molecule with a C-terminal L-Asp residue that is not linked to an L-Arg residue via its beta-carboxy group, this intermediate is produced in the first reaction catalysed by cyanophycin synthase; product: no formation of AMP) [Berg 2000]; L-aspartic acid + ATP -> poly-L-aspartic acid + ADP + phosphate [Berg 2000]; no product is formed if the peptide primer is blocked at the C-terminus or if L-arginine is solely supplied as substrate [Berg 2000]
KM in Trichormus variabilis ATCC 29413: 0.015 mM for L-Arg (28°C, pH 8.2) [Berg 2000]
Cloning in Trichormus variabilis ATCC 29413: expression in Escherichia coli BL21(DE3) [Berg 2000]
Names used in Trichormus variabilis ATCC 29413: CphA [Berg 2000]; cyanophycin synthetase [Berg 2000]

Reaction and mechanism in Geminocystis herdmanii PCC 6308: ATP + [L-Asp(4-L-Arg)]n + L-Asp = ADP + phosphate + [L-Asp(4-L-Arg)]n-L-Asp (i.e. the second reaction of cyanophycin synthesis catalysed by cyanophycin synthase, the first reaction is catalysed by the enzyme's other active centre) [Aboulmagd 2000]
Substrates and products in Geminocystis herdmanii PCC 6308: ATP + [L-Asp(4-L-Arg)]n + L-Asp -> ADP + phosphate + [L-Asp(4-L-Arg)]n-L-Asp ([L-Asp(4-L-Arg)]n-Asp is a cyanophycin molecule with a C-terminal L-Asp residue that is not linked to an L-Arg residue via its beta-carboxy group, this intermediate is produced in the first reaction catalysed by cyanophycin synthase; product: no formation of AMP) [Aboulmagd 2000]
Specific activity in Geminocystis herdmanii PCC 6308: 0.0091 µmol/min/mg (enzyme isolated from Synechocystis cells, 28°C) [Aboulmagd 2000]; 0.027 µmol/min/mg (recombinant enzyme isolated from Escherichia coli) [Aboulmagd 2000]
Cloning in Geminocystis herdmanii PCC 6308: expression in Escherichia coli TOP10 cells [Aboulmagd 2000]
Purification in Geminocystis herdmanii PCC 6308: from Synechocystis and from recombinant Escherichia coli cells [Aboulmagd 2000]
Names used in Geminocystis herdmanii PCC 6308: CphA [Aboulmagd 2000]; cyanophycin synthetase [Aboulmagd 2000]

References:
[Hai 2002] Hai, T.; Oppermann-Sanio, F.B.; Steinbüchel, A. Molecular characterization of a thermostable cyanophycin synthetase from the thermophilic cyanobacterium Synechococcus sp. strain MA19 and in vitro synthesis of cyanophycin and related polyamides (2002), Appl. Environ. Microbiol., 68, 93-101.
[Aboulmagd 2000] Aboulmagd, E.; Oppermann-Sanio, F.B.; Steinbüchel, A. Molecular characterization of the cyanophycin synthetase from Synechocystis sp. strain PCC6308 (2000), Arch. Microbiol., 174, 297-306.
[Ziegler 1998] Ziegler, K.; Diener, A.; Herpin, C.; Richter, R.; Deutzmann, R.; Lockau, W. Molecular characterization of cyanophycin synthetase, the enzyme catalyzing the biosynthesis of the cyanobacterial reserve material multi-L-poly-L-aspartate (cyanophycin) (1998), Eur. J. Biochem., 254, 154-159.
[Berg 2000] Berg, H.; Ziegler, K.; Piotukh, K.; Baier, K.; Lockau, W.; Volkmer-Engert, R. Biosynthesis of the cyanobacterial reserve polymer multi-L-arginyl-poly-L-aspartic acid (cyanophycin) (2000), Eur. J. Biochem., 267, 5561-5570.
[Picossi 2004] Picossi, S.; Valadares, A.; Flores, E.; Herrero, A. Nitrogen-regulated genes for the metabolism of cyanophycin, a bacterial nitrogen reserve polymer (2004), J. Biol. Chem., 279, 11582-11592.
[Krehenbrink 2004] Krehenbrink, M.; Steinbüchel, A. Partial purification and characterization of a non-cyanobacterial cyanophycin synthetase from Acinetobacter calcoaceticus strain ADP1 with regard to substrate specificity, substrate affinity and binding to cyanophycin (2004), Microbiology, 150, 2599-2608.
[Hai 2006] Hai, T.; Frey, K.M.; Steinbuechel, A. Engineered cyanophycin synthetase (CphA) from Nostoc ellipsosporum confers enhanced CphA activity and cyanophycin accumulation to Escherichia coli (2006), Appl. Environ. Microbiol., 72, 7652-7660.
[Diniz 2006] Diniz, S.C.; Voss, I.; Steinbuechel, A. Optimization of cyanophycin production in recombinant strains of Pseudomonas putida and Ralstonia eutropha employing elementary mode analysis and statistical experimental design (2006), Biotechnol. Bioeng., 93, 698-717.
[Kolodny 2006] Kolodny, N.H.; Bauer, D.; Bryce, K.; Klucevsek, K.; Lane, A.; Medeiros, L.; Mercer, W.; Moin, S.; Park, D.; Petersen, J.; Wright, J.; Yuen, C.; Wolfson, A.J.; Allen, M.M. Effect of nitrogen source on cyanophycin synthesis in Synechocystis sp. strain PCC 6308 (2006), J. Bacteriol., 188, 934-940.
[Steinle 2008] Steinle, A.; Oppermann-Sanio, F.B.; Reichelt, R.; Steinbuechel, A. Synthesis and accumulation of cyanophycin in transgenic strains of Saccharomyces cerevisiae (2008), Appl. Environ. Microbiol., 74, 3410-3418.
[Arai 2008] Arai, T.; Kino, K. A cyanophycin synthetase from Thermosynechococcus elongatus BP-1 catalyzes primer-independent cyanophycin synthesis (2008), Appl. Microbiol. Biotechnol., 81, 69-78.
[Hai 2008] Hai, T.; Lee, J.S.; Kim, T.J.; Suh, J.W. The role of the C-terminal region of cyanophycin synthetase from Nostoc ellipsosporum NE1 in its enzymatic activity and thermostability: A key function of Glu(856) (2008), Biochim. Biophys. Acta, 1794, 42-49.
[Huehns 2008] Huehns, M.; Neumann, K.; Hausmann, T.; Ziegler, K.; Klemke, F.; Kahmann,.; Staiger, D.; Lockau, W.; Pistorius, E.K.; Broer, I. Plastid targeting strategies for cyanophycin synthetase to achieve high-level polymer accumulation in Nicotiana tabacum (2008), Plant Biotechnol. J., 6, 321-336.
[Huehns 2009] Huehns, M.; Neumann, K.; Hausmann, T.; Klemke, F.; Lockau, W.; Kahmann, U.; Kopertekh, L.; Staiger, D.; Pistorius, E.K.; Reuther, J.; Waldvogel, E.; Wohlleben, W.; Effmert, M.; Junghans, H.; Neubauer, K.; Kragl, U.; Schmidt, K.; Schmidtke, J.; Broer, I. Tuber-specific cphA expression to enhance cyanophycin production in potatoes (2009), Plant Biotechnol. J., 7, 883-898.
[Abd-El-Karem 2011] Abd-El-Karem, Y.; Elbers, T.; Reichelt, R.; Steinbuechel, A. Heterologous expression of Anabaena sp. PCC7120 cyanophycin metabolism genes cphA1 and cphB1 in Sinorhizobium (Ensifer) meliloti 1021 (2011), Appl. Microbiol. Biotechnol., 89, 1177-1192.
[Kroll 2011] Kroll, J.; Klinter, S.; Steinbuechel, A. A novel plasmid addiction system for large-scale production of cyanophycin in Escherichia coli using mineral salts medium (2011), Appl. Microbiol. Biotechnol., 89, 593-604.
[Wiefel 2011] Wiefel, L.; Broeker, A.; Steinbuechel, A. Synthesis of a citrulline-rich cyanophycin by use of Pseudomonas putida ATCC 4359 (2011), Appl. Microbiol. Biotechnol., 90, 1755-1762.
[Meussen 2012] Meussen, B.J.; Weusthuis, R.A.; Sanders, J.P.; Graaff, L.H. Production of cyanophycin in Rhizopus oryzae through the expression of a cyanophycin synthetase encoding gene (2012), Appl. Microbiol. Biotechnol., 93, 1167-1174.
[Du 2013] Du, J.; Li, L.; Ding, X.; Hu, H.; Lu, Y.; Zhou, S. Isolation and characterization of a novel cyanophycin synthetase from a deep-sea sediment metagenomic library (2013), Appl. Microbiol. Biotechnol., 97, 8619-8628.
[Burnat 2014] Burnat, M.; Herrero, A.; Flores, E. Compartmentalized cyanophycin metabolism in the diazotrophic filaments of a heterocyst-forming cyanobacterium (2014), Proc. Natl. Acad. Sci. USA, 111, 3823-3828.
[Nausch 2016] Nausch, H.; Hausmann, T.; Ponndorf, D.; Huehns, M.; Hoedtke, S.; Wolf, P.; Zeyner, A.; Broer, I. Tobacco as platform for a commercial production of cyanophycin (2016), New Biotechnol., 33, 842-851 .